Acetylcholine
Schistosoma mansoni, Comparative Toxicogenomics Database, MeSH D000109

Interactions in context:
- ACHE protein results in increased hydrolysis of Acetylcholine (PMID 15811534)
